Comparison of nucleic acid signalling pathways leading to type I interferon (IFN) production in an autoimmune disease and bacterial infection
Type I interferons in host defence and inflammatory diseases. Mary K. Crow, et al. Lupus Sci Med. 2019;6(1):e000336. PMC6541752, Figure 1

Comparison of nucleic acid signalling pathways leading to type I interferon (IFN) production in an autoimmune disease and bacterial infection. (A) In vitro model of Aicardi-Goutières syndrome. Mutations in antiviral genes, including three-prime repair exonuclease 1 (TREX1), can cause Aicardi-Goutières syndrome, an autosomal recessive progressive inflammatory disorder. TREX1-deficient human neurons accumulate long interspersed element-1 (L1) ssDNA, which is produced by the reverse transcription of L1 retrotransposon transcripts. L1 ssDNA stimulates the cGAS-STING pathway, resulting in the production of neurotoxic IFN. Neurotoxicity could be blocked by reverse transcriptase inhibitors (RTis) and IFN-α receptor (IFNAR) blockers. Reprinted with permission from Elsevier and Thomas CA, et al. (B) Type I IFN induction through alternative pathways during Mycobacterium tuberculosis infection. Mycobacterial (Mtb) infection results in the production of microbial products and products associated with mitochondrial stress that stimulate pattern recognition receptors, including TLR4, NOD2 and cGAS, to activate type I IFN gene transcription (adapted from Moreira-Teixeira et al []). cGAS, cyclic GMP-AMP synthase; IFN, interferon; IFNAR, IFN alpha receptor; IRF, IFN regulatory factor; STING, stimulator of IFN gene; TLR, toll-like receptor.

Text mining of the figure suggests these Homo sapiens genes: TREX1, CGAS, TLR4, NOD2, TBK1, IRF3, IRF5
